Curated chemical-gene interactions, Comparative Toxicogenomics Database
Organism: organism not stated

The compound results in decreased secretion of protein:
- PRL (PMID 12058109)

Compound: quinagolide (MeSH C046650)
